slc43a1a (ZFIN:ZDB-GENE-030131-6327)
Organism: Danio rerio
Type: Gene Ontology causal activity model

Annotated activities:
- slc43a1a acts causally upstream of or within podocyte development [PMID 19443642]